microRNA 93
KEGG ortholog K17037
Symbol: MIR93

## Functional classification
* KEGG Orthology (KO) > Brite Hierarchies > Protein families: signaling and cellular processes > Exosome
* KEGG Orthology (KO) > Brite Hierarchies > RNA family > Non-coding RNAs
* Exosome > Exosomal RNA > Exosomal RNA of breast milk
* Exosome > Exosomal RNA > Exosomal RNA of other cancer cells
* Non-coding RNAs > Other eukaryotic RNA > Micro RNA

## Genes in model organisms
* Homo sapiens (human): MIR93
* Mus musculus (house mouse): Mir93
* Rattus norvegicus (rat): Mir93
* Danio rerio (zebrafish): mir93

## References
* Olive V et al. mir-17-92: a polycistronic oncomir with pleiotropic functions. Immunol Rev 253:158-66 (2013) doi:10.1111/imr.12054
* Kan T et al. The miR-106b-25 polycistron, activated by genomic amplification, functions as an oncogene by suppressing p21 and Bim. Gastroenterology 136:1689-700 (2009) doi:10.1053/j.gastro.2009.02.002
